Curated chemical-gene interactions, Comparative Toxicogenomics Database
Organism: Xenopodinae

The compound affects the activity of protein:
- PAK1 (PMID 14597201)

Compound: diacetylmonoxime (MeSH C004717)
